Reaction: dTDP-4-dehydro-6-deoxy-D-glucose <-> dTDP-3-oxo-6-deoxy-D-glucose (SABIO-RK)